POU2F3 (POU class 2 homeobox 3)
Signalling relations curated in SPIKE. Organism: Homo sapiens.

Interacts with: BCL6 (Y2H) [PMID 17145710]